# camelliol C synthase
EC 5.4.99.38
Class: Isomerases > Intramolecular transferases > Transferring other groups
Systematic name: (3S)-2,3-epoxy-2,3-dihydrosqualene mutase (cyclizing, camelliol-C-forming)
Also called: CAMS1; LUP3 (gene name)

Reaction
(3S)-2,3-epoxy-2,3-dihydrosqualene = camelliol C

Reactions in KEGG
(S)-2,3-Epoxysqualene <=> Camelliol C (R09713)

Substrates
(3S)-2,3-epoxy-2,3-dihydrosqualene

Products
camelliol C

Pathways
Sesquiterpenoid and triterpenoid biosynthesis (map00909)

Comment
The product is 97% camelliol, 2% achilleol A and 0.2% beta-amyrin. Achilleol is an isomer of camelliol C with a 4-methylenecyclohexanol ring system. This enzyme probably evolved from EC 5.4.99.39, beta-amyrin synthase.

Orthologs
camelliol C synthase (CAMS1, LUP3, K15822): Arabidopsis CAMS1

History
EC 5.4.99.38 created 2011

References
Kolesnikova MD et al. Arabidopsis camelliol C synthase evolved from enzymes that make pentacycles. Org Lett 9:5223-6 (2007) PMID:17985917
